Left side:
- (S)-2,3-epoxysqualene: CHEBI:15441; formula C30H50O, charge 0; SMILES CC(C)=CCC/C(C)=C/CC/C(C)=C/CC/C=C(\C)CC/C=C(\C)CC[C@@H]1OC1(C)C
Right side:
- isomotiol: CHEBI:232471; formula C30H50O, charge 0; SMILES CC(C)[C@H]1CC[C@@H]2[C@]1(C)CC[C@]1(C)C3=C(CC[C@@]21C)[C@@]1(C)CC[C@H](O)C(C)(C)[C@@H]1CC3
Reaction SMILES (left to right): CC(C)=CCC/C(C)=C/CC/C(C)=C/CC/C=C(\C)CC/C=C(\C)CC[C@@H]1OC1(C)C>>[H][C@@]12CC[C@H](C(C)C)[C@@]1(C)CC[C@]1(C)C3=C(CC[C@@]21C)[C@@]1(C)CC[C@H](O)C(C)(C)[C@]1([H])CC3
Status: approved, chemically balanced.

Enzymes curated in Swiss-Prot (1 proteins, 1 organisms):
- Humicola fuscoatra (Tomato root rot fungus): fsoA, Terpene cyclase-glycosyl transferase fusion protein fsoA (P9WEH1; physiological direction left-to-right; experimental; PMID:38654452)

Literature: PMID:38654452

These participants make up RHEA:82723: (S)-2,3-epoxysqualene = isomotiol
